Regulated entity: TCR
Type: complex
Organism: Homo sapiens
Identifier: SIGNOR-C153
Members: TRAC, TRBC1, CD3

Curated causal relations that act on it:
Class I MHC:Antigen (complex: peptide antigen, Class I MHC) up-regulates the activity of TCR (complex) by binding.
  Evidence (PMID 31001252; Homo sapiens): The interaction of T-cell receptors (TCRs) with self- and non-self-peptides in the major histocompatibility complex (MHC) stimulates crucial signaling events, which in turn can activate T lymphocytes.

Class II MHC:Antigen (complex: peptide antigen, epitope, Class II MHC) up-regulates the activity of TCR (complex) by binding.
  Evidence (PMID 31001252; Homo sapiens): The interaction of T-cell receptors (TCRs) with self- and non-self-peptides in the major histocompatibility complex (MHC) stimulates crucial signaling events, which in turn can activate T lymphocytes.

LCK (Tyrosine-protein kinase Lck) up-regulates the activity of TCR (complex) by phosphorylation.
  Evidence (PMID 2470098; Mus musculus): Last, we demonstrate directly that members of the CD3 complex, including the gamma, delta, and epsilon chains, as well as a putative zeta subunit, can be phosphorylated at tyrosine residues by the CD4/CD8.p56lck complex.

CD3 (complex: CD3D, CD3E, CD3G, CD247) is a component of TCR (complex).
  Evidence (PMID 12507424; Homo sapiens): The T cell receptor-CD3 complex (TCR-CD3) serves a critical role in the differentiation, survival, and function of T cells, and receptor triggering elicits a complex set of biological responses that serve to protect the organism from infectious agents. The receptor is composed of six different chains that form the TCR heterodimer responsible for ligand recognition, as well as the CD3γε, CD3δε, and ζζ signaling modules.the TCRα-CD3δε and TCRβ-CD3γε interactions are similar since both require a lysine in the TM region of the respective TCR chain and both acidic TM residues in the relevant CD3 heterodimer. Nevertheless, formation of fully assembled αβ TCR-CD3 complexes containing the ζ-chain strictly required both CD3γ and δ

TRAC (T cell receptor alpha chain constant) is a component of TCR (complex).
  Evidence (PMID 12507424; Homo sapiens): The T cell receptor-CD3 complex (TCR-CD3) serves a critical role in the differentiation, survival, and function of T cells, and receptor triggering elicits a complex set of biological responses that serve to protect the organism from infectious agents. The receptor is composed of six different chains that form the TCR heterodimer responsible for ligand recognition, as well as the CD3γε, CD3δε, and ζζ signaling modules.the TCRα-CD3δε and TCRβ-CD3γε interactions are similar since both require a lysine in the TM region of the respective TCR chain and both acidic TM residues in the relevant CD3 heterodimer. Nevertheless, formation of fully assembled αβ TCR-CD3 complexes containing the ζ-chain strictly required both CD3γ and δ

TRBC1 (T cell receptor beta constant 1) is a component of TCR (complex).
  Evidence (PMID 12507424; Homo sapiens): The T cell receptor-CD3 complex (TCR-CD3) serves a critical role in the differentiation, survival, and function of T cells, and receptor triggering elicits a complex set of biological responses that serve to protect the organism from infectious agents. The receptor is composed of six different chains that form the TCR heterodimer responsible for ligand recognition, as well as the CD3γε, CD3δε, and ζζ signaling modules.the TCRα-CD3δε and TCRβ-CD3γε interactions are similar since both require a lysine in the TM region of the respective TCR chain and both acidic TM residues in the relevant CD3 heterodimer. Nevertheless, formation of fully assembled αβ TCR-CD3 complexes containing the ζ-chain strictly required both CD3γ and δ